Carbon fixation in photosynthetic organisms (pathway)

ModelSEED model template for Gram-negative bacteria, version 7. Each reaction is followed by the functional roles that bring it into a model.

Phosphate + D-fructose-6-phosphate <=> H2O + Acetylphosphate + D-Erythrose4-phosphate (rxn00548; conditional)
  requires: Fructose-6-phosphate phosphoketolase (EC 4.1.2.22)
Sedoheptulose 1,7-bisphosphate <=> Glycerone-phosphate + D-Erythrose4-phosphate (rxn01334; conditional)
  requires: Fructose-bisphosphate aldolase class II (EC 4.1.2.13) OR Fructose-bisphosphate aldolase class I (EC 4.1.2.13)
D-fructose-6-phosphate + Glyceraldehyde3-phosphate <=> D-Xylulose5-phosphate + D-Erythrose4-phosphate (rxn00785; conditional)
  requires: Transketolase (EC 2.2.1.1) OR Transketolase, C-terminal section (EC 2.2.1.1) OR Transketolase, N-terminal section (EC 2.2.1.1)
Phosphate + D-Xylulose5-phosphate => H2O + Glyceraldehyde3-phosphate + Acetylphosphate (rxn01187; conditional)
  requires: Xylulose-5-phosphate phosphoketolase (EC 4.1.2.9)
Glyceraldehyde3-phosphate + Sedoheptulose7-phosphate <=> ribose-5-phosphate + D-Xylulose5-phosphate (rxn01200; conditional)
  requires: Transketolase (EC 2.2.1.1) OR Transketolase, C-terminal section (EC 2.2.1.1) OR Transketolase, N-terminal section (EC 2.2.1.1)
ribose-5-phosphate <=> D-Ribulose5-phosphate (rxn00777; conditional)
  requires: Ribose 5-phosphate isomerase A (EC 5.3.1.6) OR Ribose 5-phosphate isomerase B (EC 5.3.1.6) OR ribose-5-phosphate isomerase (EC 5.3.1.6)
ATP + D-Ribulose5-phosphate => ADP + H+ + D-Ribulose 1,5-bisphosphate (rxn01111; conditional)
  requires: Phosphoribulokinase (EC 2.7.1.19) OR Phosphoribulokinase homolog, function unknown
H2O + CO2 + D-Ribulose 1,5-bisphosphate <=> 2 H+ + 2 3-Phosphoglycerate (rxn00018; conditional)
  requires: (Ribulose bisphosphate carboxylase large chain (EC 4.1.1.39) AND Ribulose bisphosphate carboxylase (EC 4.1.1.39) AND Ribulose bisphosphate carboxylase small chain (EC 4.1.1.39)) OR Ribulose-1,5-bisphosphate carboxylase, Type III (EC 4.1.1.39) OR similar to ribulose-1,5-bisphosphate carboxylase, Type III OR similar to ribulose-1,5-bisphosphate carboxylase, Type III, too
ATP + Volemulose => ADP + H+ + Sedoheptulose7-phosphate (rxn01344; conditional)
H2O + Sedoheptulose 1,7-bisphosphate => Phosphate + Sedoheptulose7-phosphate (rxn01345; conditional)
  requires: Sedoheptulose-1,7-bisphosphatase (EC 3.1.3.37)